SEED subsystem: Glutathione: Biosynthesis and gamma-glutamyl cycle

Glutathione (GSH) is a tripeptide (gamma-Glu-Cys-Gly), which is present in high concentration in most living cells from microorganisms to man. The biological importance of GSH is mainly related to the free sulphydryl moiety of Cys residue, which confers unique redox (Eo=-0.24) and nucleophilic properties. GSH servers a pivotal role in numerous and very diverse cellular functions, including free radical scavenging, redox reactions, formation of deoxyribonucleotides, detoxication of xenobiotics, amino acid transport and leukotriene biosynthesis (in eukaryotes), and many others. Main forms of GHS include:
(i) reduced GSH,
(ii) oxidized GSSG and
(iii) mixed disulfides: mostly GSS-protein and GSSR (R = suitable residue such as cysteine or CoASH). For example, CoASSG is a major component of the CoA pool in yeast and E. coli (Loewen 1981)
(iv) thiol esters, which function as intermediates in metabolism of certain compounds, such as methylglyoxal and formaldehyde
(v) another interesting derivative is the covalent addict GSH-spermidine formed at the end of exponential growth in E. coli (Tabor and Tabor, 1979) and in trypanosomatids (encoded in Subsystem: Glutathionylspermidine and Trypanothione)

Under unstressed physiological conditions much of the thipeptide is present in the free reduced form. In E. coli GSH content is very high and accounts for more than 1% of dry cell weight. The concentration of oxidized form is usually much smaller, with the GSH/GSSG ratio generally being greater than 50. This balance is maintained by GSH reductase (at the expense of NADPH), ensuring a cellular environment where essential sulphygryl groups of key enzymes and co-enzymes are protected.

In higher eukaryotes glutathione metabolism proceeds through gamma-glutamyl cycle. Complete core cycle involves six enzymes (see Tab "Illustrations"): gamma-glutamyl cysteine synthetase, GSH synthetase, gamma-glutamyl transpeptidase, gamma-glutamyl cyclotransferase, 5-oxoprolinase, and dipeptidase (and additional peptidases in some organisms) (Meister, 1985). However, gamma-glutamyl cycle in microbes apparently differs from that in mammals in that activities of gamma-glutamyl cyclotransferase and 5-oxoprolinase are excluded and bypassed by gamma-glutamyl transpeptidase. This truncated version of the cycle involves:
(i) the biosynthetic enzymes (encoded also in SS: Glutathione Biosynthesis”)
(ii) Gamma-glutamyltranspeptidase,
(iii) Cystein-glycine dipeptidase (or other peptidases)

Gamma-glutamyl-cyclotransferase and 5-oxoprolinase are probably NOT present in lower euks (yeast) and microbes, but the issue is still being debated (for example, see review by (Penninckx and Elkens, 1993)

GSH-related enzymes can be grouped into those concerned with:

- biosynthesis and degradation (encoded in this SS)
- reduction and oxidation (encoded in SS: Glutathione: Redox cycle)
- conjugation and those in which GSH serves as a cofactor (encoded in SS: “Glutathione: Non-redox reactions”, “Glutathione-dependent pathway of formaldehyde detoxification”, and others)

Most eukaryotes, cyanobacteria, and α,β,γ-proteobacteria synthesize glutathione. Yet the evolutionary history of glutathione biosynthesis is convoluted, and other aerobic microorganisms use different thiol cofactors to resist oxidative damage (Fahey RC. 2001). For example, low G+C Gram-positive bacteria produce excess amounts of CoASH for this purpose, whereas high G+C Gram-positive bacteria produce mycothiol or ergothioneine (Fahey RC. 2001). Gamma-glutamyl-cysteine is produced by Halobacteria (Newton, Javor, 1985; Malki et al., 2009), and trypanothione – by trypanosomatids (Oza et al., 2003). Methanogenic archaea contain significant amounts of coenzyme M, a thiol cofactor that like glutathione has been recruited into pathways to degrade oxidized metabolites (Allen et al., 1999).

The presence in Actinobacteria of the hypothetical protein family currently annotated in SEED as "Similar to Glutamate--cysteine ligase (EC 6.3.2.2), function unknown" is puzzling, since glutathione is NOT produced in these organisms (e.g. fig|246196.1.peg.6211)

References

Penninckx MJ, Elskens MT. 1993. Metabolism and functions of glutathione in micro-organisms. Advances in microbial physiology (Adv Microb Physiol) 1993;34:239-301. PMID: 8095770

Fahey RC. 2001. Novel thiols of prokaryotes. Annu Rev Microbiol. 2001;55:333-56

Fahey RC, Sundquist AR. 1991. Evolution of glutathione metabolism. Advances in enzymology and related areas of molecular biology, 64:1-53. PMID: 1675828

Malki L, Yanku M, Borovok I, Cohen G, Mevarech M, Aharonowitz Y. 2009. Identification and characterization of gshA, a gene encoding the glutamate-cysteine ligase in the halophilic archaeon Haloferax volcanii. J Bacteriol, 191(16):5196-204

Ellinor Ristoff, Agne Larsson. 1998. Patients with genetic defects in the gamma-glutamyl
Cycle. Chemico-Biological Interactions 111 – 121

Kimura K, Tran LS, Uchida I, Itoh Y. 2004. Characterization of Bacillus subtilis gamma-glutamyltransferase and its involvement in the degradation of capsule poly-gamma-glutamate. Microbiology, 150(Pt 12): 4115-23

Ye GJ, Breslow EB, Meister A. 1996. The amino acid sequence of rat kidney 5-oxo-L-prolinase determined by cDNA cloning. J Biol Chem, 271(50): 32293-300

Ishiye M, Yamashita M, Niwa M. 1993. Molecular cloning of the gamma-glutamyltranspeptidase gene from a Pseudomonas strain. Biotechnol Prog, 9(3):323-31

Xu K, Strauch MA. 1996. Identification, sequence, and expression of the gene encoding gamma-glutamyltranspeptidase in Bacillus subtilis. J Bacteriol, 178(14):4319-22

Griffith, O. W., R. J. Bridges, et al. (1981). "Formation of gamma-glutamycyst(e)ine in vivo is catalyzed by gamma-glutamyl transpeptidase." Proc Natl Acad Sci U S A 78(5): 2777-81

Mehdi, K., J. Thierie, et al. (2001). "gamma-Glutamyl transpeptidase in the yeast Saccharomyces cerevisiae and its role in the vacuolar transport and metabolism of glutathione." Biochem J 359(Pt 3): 631-7

Meierjohann, S., R. D. Walter, et al. (2002). "Glutathione synthetase from Plasmodium falciparum." Biochem J 363(Pt 3): 833-8

Muller, S. (2003). "Thioredoxin reductase and glutathione synthesis in Plasmodium falciparum." Redox Rep 8(5): 251-5

Anderson, M. E. and A. Meister (1983). "Transport and direct utilization of gamma-glutamylcyst(e)ine for glutathione synthesis." Proc Natl Acad Sci U S A 80(3): 707-11




ScenarioInput CompoundsOutput CompoundsPaint on MapStatus in 240292.3



Glutathione metabolism (link to KEGG)